MNXR154187: reaction in the MetaNetX namespace

Reaction: butanoyl-CoA (MNXM1104300) + FAD (MNXM1364149) = FADH2 (MNXM1105762) + 3-methylbut-2-enoyl-CoA (MNXM1363971)
Not balanced or not checked.
Compounds:
- butanoyl-CoA (MNXM1104300; chebi:57371), C25H38N7O17P3S, charge -4, SMILES CCCC(=O)SCCNC(=O)CCNC(=O)[C@H](O)C(C)(C)COP(=O)([O-])OP(=O)([O-])OC[C@H]1O[C@@H](N2C=NC3=C2N=CN=C3N)[C@H](O)[C@@H]1OP(=O)([O-])[O-]
- FAD (MNXM1364149; chebi:57692), C27H33N9O15P2, charge 0, SMILES CC1=CC2=C(C=C1C)N(C[C@H](O)[C@H](O)[C@H](O)COP(=O)(O)OP(=O)(O)OC[C@H]1O[C@@H](N3C=NC4=C3N=CN=C4N)[C@H](O)[C@@H]1O)C1=NC(=O)NC(=O)C1=N2
- FADH2 (MNXM1105762; chebi:58307), C27H33N9O15P2, charge -2, SMILES CC1=CC2=C(C=C1C)N(C[C@H](O)[C@H](O)[C@H](O)COP(=O)([O-])OP(=O)([O-])OC[C@H]1O[C@@H](N3C=NC4=C3N=CN=C4N)[C@H](O)[C@@H]1O)C1=C(N2)C(=O)NC(=O)N1
- 3-methylbut-2-enoyl-CoA (MNXM1363971; chebi:57344), C26H38N7O17P3S, charge -4, SMILES CC(C)=CC(=O)SCCNC(=O)CCNC(=O)[C@H](O)C(C)(C)COP(=O)([O-])OP(=O)([O-])OC[C@H]1O[C@@H](N2C=NC3=C2N=CN=C3N)[C@H](O)[C@@H]1OP(=O)([O-])[O-]

The same reaction in each source database:
- BiGG ACCDH: Flavin adenine dinucleotide reduced + 3-Methylbut-2-enoyl-CoA = Butanoyl-CoA + Flavin adenine dinucleotide oxidized
